SacP-EIIBC-phosphate (cpd16159) in ModelSEED biochemistry

Formed in:
- BglP-EIIA-phosphate + SacP-EIIBC <=> BglP-EIIA + SacP-EIIBC-phosphate (rxn11075)
- SacP-EIIBC + PtsG-EIIA-phosphate <=> SacP-EIIBC-phosphate + PtsG-EIIA (rxn11171)
- SacP-EIIBC + YpqE-EIIA-phosphate <=> SacP-EIIBC-phosphate + YpqE-EIIA (rxn11194)
Consumed in:
- Sucrose [inside] + SacP-EIIBC-phosphate [outside] <=> 6-Phosphosucrose [outside] + SacP-EIIBC [outside] (rxn11181)